MNXR151236: (-)-trans-carveol dehydrogenase

Reaction: NADH + (R)-carvone + H(+) = (1S,5R)-carveol + NAD(+)
Mass and charge balanced.
Compounds:
- NADH (MNXM10; chebi:57945), C21H27N7O14P2, charge -2, SMILES NC(=O)C1=CN([C@@H]2O[C@H](COP(=O)([O-])OP(=O)([O-])OC[C@H]3O[C@@H](N4C=NC5=C4N=CN=C5N)[C@H](O)[C@@H]3O)[C@@H](O)[C@H]2O)C=CC1
- (R)-carvone (MNXM1370994; chebi:15400), C10H14O, charge 0, SMILES C=C(C)[C@@H]1CC=C(C)C(=O)C1
- H(+) (MNXM1; mnx:PROTON), H, charge 1, SMILES [H+]
- (1S,5R)-carveol (MNXM1371224; chebi:15389), C10H16O, charge 0, SMILES C=C(C)[C@@H]1CC=C(C)[C@@H](O)C1
- NAD(+) (MNXM8; chebi:57540), C21H26N7O14P2, charge -1, SMILES NC(=O)C1=CC=C[N+]([C@@H]2O[C@H](COP(=O)([O-])OP(=O)([O-])OC[C@H]3O[C@@H](N4C=NC5=C4N=CN=C5N)[C@H](O)[C@@H]3O)[C@@H](O)[C@H]2O)=C1
EC numbers: 1.1.1; 1.1.1.n4 ((-)-trans-carveol dehydrogenase)

The same reaction in each source database:
- MetaCyc RXN-14151: (-)-trans-carveol + NAD+ = (-)-carvone + NADH + H+
- Rhea 25844: (1S,5R)-carveol + NAD(+) = (R)-carvone + NADH + H(+)
- ModelSEED rxn44780: NAD + (-)-trans-Carveol = NADH + H+ + Carvol
